PFDN1: pathway-derived functional interactions
Reactome functional interaction network. Organism: Homo sapiens.

- PFDN1 is functionally linked, without direction, to [same complex, shared input] ACTB, TUBA1A, TUBA1C, TUBA3D, TUBA4A, TUBB1, TUBB2A, TUBB2B, TUBB3, TUBB4A, TUBB4B, TUBB6.
- PFDN1 is functionally linked, without direction, to [same complex] PFDN2, PFDN4, PFDN5, PFDN6, VBP1.
- PFDN1 is functionally linked, without direction, to [shared input] CCT2, CCT3, CCT4, CCT5, CCT6A, CCT7, CCT8, TCP1.